Organism: Rattus norvegicus

Receptors in cell-cell communication lists:
- Adam10 (Disintegrin and metalloproteinase domain-containing protein 10): listed by ConnectomeDB2025; inferred from the human pair; PMID 16239146, 23108669
- Epha1: listed by ConnectomeDB2025; inferred from the human pair; PMID 22568954
- Epha10: listed by ConnectomeDB2025; inferred from the human pair; PMID 15777695
- Epha2: listed by ConnectomeDB2025; inferred from the human pair; PMID 15777695, 22568954
- Epha3 (Ephrin type-A receptor 3): listed by ConnectomeDB2025; inferred from the human pair; PMID 20697431, 22568954, 25993310, 9245480, 9751130
- Epha4: listed by ConnectomeDB2025; inferred from the human pair; PMID 22568954, 23385583, 23959867
- Epha5 (Ephrin type-A receptor 5): listed by ConnectomeDB2025; inferred from the human pair; PMID 10531456, 22568954
- Epha6 (Ephrin type-A receptor 6): listed by ConnectomeDB2025; inferred from the human pair; PMID 22568954
- Epha7 (Ephrin type-A receptor 7): listed by ConnectomeDB2025; PMID 10366629, 22568954
- Epha8 (Ephrin type-A receptor 8 (Fragment)): listed by ConnectomeDB2025; inferred from the human pair; PMID 11416136, 22568954
- Ephb2: listed by ConnectomeDB2025; inferred from the human pair; PMID 15107857, 22568954

Ligand: Efna5
Protein name: Ephrin-A5